Causal activity model. Organism: Danio rerio.

1. DNA-binding transcription factor activity, RNA polymerase II-specific, enabled by mycb [physical interaction: PMID 30606747]
   input: ascl1a [PMID 30606747]
   part of: positive regulation of transcription by RNA polymerase II [PMID 30606747]
2. DNA-binding transcription factor activity, RNA polymerase II-specific, enabled by ascl1a [physical interaction: PMID 30606747]
   input: mycb [PMID 30606747]
   part of: regulation of transcription by RNA polymerase II [PMID 30606747]
3. DNA-binding transcription factor activity, RNA polymerase II-specific, enabled by insm1a [mutant phenotype, sequence similarity: PMID 30606747]
   input: mycb [PMID 30606747]
   part of: negative regulation of transcription by RNA polymerase II [PMID 30606747]
4. DNA-binding transcription factor activity, RNA polymerase II-specific, enabled by mycb [physical interaction: PMID 30606747]
   input: lin28ab [PMID 30606747]
   part of: negative regulation of transcription by RNA polymerase II [PMID 30606747]
5. positive regulation of transcription by RNA polymerase II
   input: ascl1a [PMID 30606747]
   is causally upstream of step 6 (tissue regeneration) [direct assay, mutant phenotype: PMID 30606747]
6. tissue regeneration
   occurs in: retina [PMID 30606747]
7. regulation of transcription by RNA polymerase II
   input: mycb [PMID 30606747]
   is causally upstream of step 8 (tissue regeneration) [direct assay, mutant phenotype: PMID 30606747]
8. tissue regeneration
   occurs in: retina [PMID 30606747]
9. negative regulation of transcription by RNA polymerase II
   input: mycb [PMID 30606747]
   is causally upstream of step 10 (tissue regeneration) [direct assay, mutant phenotype: PMID 30606747]
10. tissue regeneration
   occurs in: retina [PMID 30606747]
11. negative regulation of transcription by RNA polymerase II
   input: lin28ab [PMID 30606747]
   is causally upstream of step 12 (tissue regeneration) [direct assay, mutant phenotype: PMID 30606747]
12. tissue regeneration
   occurs in: retina [PMID 30606747]

Gene products: ascl1a, insm1a, lin28ab, mycb

Model: ZDB-PUB-190105-1